MNXR101582: Minocycline exchange

Reaction: minocycline [side 1] = minocycline [side 2]
Mass and charge balanced. Transport between compartments.
Compounds:
- minocycline (MNXM727814; chebi:77906), C23H27N3O7, charge 0, SMILES CN(C)C1=CC=C(O)C2=C1C[C@H]1C[C@H]3[C@H]([NH+](C)C)C([O-])=C(C(N)=O)C(=O)[C@@]3(O)C(O)=C1C2=O

The same reaction in each source database:
- BiGG EX_mincyc_e (Minocycline exchange): Minocycline [model boundary] = Minocycline [extracellular]
- BiGG MINCYCtex (Minocycline transport via diffusion (extracellular to periplasm)): Minocycline [periplasm] = Minocycline [extracellular]
- Rhea 35167: minocycline(in) = minocycline(out)
